MNXR194619: steroid C-25 hydroxylase

Reaction: AH2 + 25-hydroxycholest-4,6-dien-3-one = A + cholest-4,6-dien-3-one + H2O
Not balanced or not checked.
Compounds:
- AH2 (MNXM1105763; chebi:17499), H4*, charge 0, SMILES [H][*]([H])([H])[H]
- 25-hydroxycholest-4,6-dien-3-one (MNXM1120430; chebi:157664), C27H42O2, charge 0, SMILES C[C@H](CCCC(C)(C)O)[C@H]1CC[C@H]2[C@@H]3C=CC4=CC(=O)CC[C@]4(C)[C@H]3CC[C@]12C
- A (MNXM35; chebi:13193), H4*, charge 0, SMILES [H][*]([H])([H])[H]
- cholest-4,6-dien-3-one (MNXM46548; chebi:157665), C27H42O, charge 0, SMILES CC(C)CCC[C@@H](C)[C@H]1CC[C@H]2[C@@H]3C=CC4=CC(=O)CC[C@]4(C)[C@H]3CC[C@]12C
- H2O (WATER; mnx:WATER), H2O, charge 0, SMILES [H]O[H]
EC numbers: 1.17.99.10 (steroid C-25 hydroxylase)

The same reaction in each source database:
- Rhea 66536: cholest-4,6-dien-3-one + A + H2O = 25-hydroxycholest-4,6-dien-3-one + AH2
